Lysine degradation in an organism that the file does not name
Subsystem of Published model mus_musculus, a genome-scale metabolic model of an organism that the file does not name. It holds 21 reactions.
The model file names no subsystems; reactions are grouped by the subsystem or pathway that their identifiers have in BiGG, VMH, KEGG or MetaCyc, so a group may be only a fragment of its pathway.

- Butanoyl-CoA <-> NADH + H+ + Crotonoyl-CoA in the cytosol. Butanoyl-CoA:(acceptor) 2,3-oxidoreductase;, no gene assigned.
- Lipoamide_mt [mitochondria] + 2-Oxoadipate_mt [cytosol] -> CO2_mt [cytosol] + S-Glutaryldihydrolipoamide_mt [mitochondria]. 2-Oxoadipate:lipoamde 2-oxidoreductase(decarboxylating and, no gene assigned.
- Glutaryl-CoA_mt + Dihydrolipoamide_mt <-> CoA_mt + S-Glutaryldihydrolipoamide_mt in the mitochondria. Glutaryl-CoA:dihydrolipoamide S-succinyltransferase, no gene assigned.
- Lipoamide + 2-Oxoadipate -> CO2 + S-Glutaryldihydrolipoamide in the cytosol. 2-Oxoadipate:lipoamde 2-oxidoreductase(decarboxylating and, no gene assigned.
- Oxygen + L-Pipecolate -> H2O2 + 2,3,4,5-Tetrahydropyridine-2-carboxylate in the cytosol. L-Pipecolate:oxygen 1,6-oxidoreductase, no gene assigned.
- Acceptor + Glutaryl-CoA -> CO2 + Reduced acceptor + Crotonoyl-CoA in the cytosol. Glutaryl-CoA:(acceptor) 2,3-oxidoreductase (decarboxylating), no gene assigned.
- H2O + L-2-Aminoadipate 6-semialdehyde -> NADH + H+ + L-2-Aminoadipate in the cytosol. L-2-Aminoadipate-6-semialdehyde:NAD+ 6-oxidoreductase, no gene assigned.
- H2O + L-2-Aminoadipate 6-semialdehyde -> NADPH + H+ + L-2-Aminoadipate in the cytosol. L-2-Aminoadipate-6-semialdehyde:NADP+ 6-oxidoreductase, no gene assigned.
- Oxygen + 2-Oxoglutarate + Protein lysine -> H2O + CO2 + Succinate + Procollagen 5-hydroxy-L-lysine in the cytosol. Protein lysine,2-oxoglutarate:oxygen oxidoreductase, no gene assigned.
- Oxygen_mt [cytosol] + 2-Oxoglutarate_mt [cytosol] + N6,N6,N6-Trimethyl-L-lysine_mt [mitochondria] -> CO2_mt [cytosol] + Succinate_mt [mitochondria] + 3-Hydroxy-N6,N6,N6-trimethyl-L-lysine_mt [mitochondria]. N6,N6,N6-Trimethyl-L-lysine,2-oxoglutarate:oxygen oxidoreductase, no gene assigned.
- S-Adenosyl-L-methionine + Protein lysine -> S-Adenosyl-L-homocysteine + Protein N6-methyl-L-lysine in the cytosol. rxn06515, no gene assigned.
- S-Adenosyl-L-methionine + Protein N6-methyl-L-lysine -> S-Adenosyl-L-homocysteine + Protein N6,N6-dimethyl-L-lysine in the cytosol. S-Adenosyl-L-methionine:cytochrome-c-L-lysine N6-methyltransferase, no gene assigned.
- S-Adenosyl-L-methionine + Protein N6,N6-dimethyl-L-lysine -> S-Adenosyl-L-homocysteine + Protein N6,N6,N6-trimethyl-L-lysine in the cytosol. S-Adenosyl-L-methionine:cytochrome-c-L-lysine N6-methyltransferase, no gene assigned.
- H2O + Protein N6,N6,N6-trimethyl-L-lysine -> Protein + N6,N6,N6-Trimethyl-L-lysine in the cytosol. rxn11598, no gene assigned.
- Oxygen + 2-Oxoglutarate + N6,N6,N6-Trimethyl-L-lysine -> CO2 + Succinate + 3-Hydroxy-N6,N6,N6-trimethyl-L-lysine in the cytosol. N6,N6,N6-Trimethyl-L-lysine,2-oxoglutarate:oxygen oxidoreductase, no gene assigned.
- 3-Hydroxy-N6,N6,N6-trimethyl-L-lysine -> Glycine + 4-Trimethylammoniobutanal in the cytosol. 5,10-Methylenetetrahydrofolate:glycine hydroxymethyltransferase, no gene assigned.
- H2O + 4-Trimethylammoniobutanal -> NADH + H+ + 4-Trimethylammoniobutanoate in the cytosol. 4-Trimethylammoniobutanal:NAD+ 1-oxidoreductase;, no gene assigned.
- Oxygen + 2-Oxoglutarate + 4-Trimethylammoniobutanoate -> CO2 + Succinate + Carnitine in the cytosol. 4-Trimethylammoniobutanoate,2-oxoglutarate:oxygen oxidoreductase, no gene assigned.
- NADPH_mt [mitochondria] + 2-Oxoglutarate_mt [cytosol] + L-Lysine_mt [cytosol] + H+_mt [cytosol] -> H2O_mt [cytosol] + NADP+_mt [mitochondria] + N6-(L-1,3-Dicarboxypropyl)-L-lysine_mt [mitochondria]. N6-(L-1,3-Dicarboxypropyl)-L-lysine:NADP+ oxidoreductase, no gene assigned.
- H2O_mt [cytosol] + NAD+_mt [mitochondria] + N6-(L-1,3-Dicarboxypropyl)-L-lysine_mt [mitochondria] <-> NADH_mt [cytosol] + L-Glutamate_mt [mitochondria] + H+_mt [cytosol] + L-2-Aminoadipate 6-semialdehyde_mt [cytosol]. N6-(L-1,3-Dicarboxypropyl)-L-lysine:NAD+ oxidoreductase;, no gene assigned.
- H2O_mt [cytosol] + NAD+_mt [mitochondria] + 4-Trimethylammoniobutanal_mt [mitochondria] -> NADH_mt [cytosol] + H+_mt [cytosol] + 4-Trimethylammoniobutanoate_mt [mitochondria]. 4-Trimethylammoniobutanal:NAD+ 1-oxidoreductase;, no gene assigned.